Multifunctional protein ADE2 (gene PAICS, UniProt P22234, HMDBP00894, locus 4q12); also called AIR carboxylase, AIRC, Phosphoribosylaminoimidazole carboxylase, Phosphoribosylaminoimidazole-succinocarboxamide synthase, SAICAR synthetase

Organism: Homo sapiens
Type: enzyme
EC: 4.1.1.21, 6.3.2.6
General function: Involved in phosphoribosylaminoimidazole carboxylase activity
Domains: AIRC (PF00731), SAICAR_synt (PF01259)

Reactions:
reaction R04209 (experimental data)
Adenosine triphosphate + 5-Amino-1-(5-phospho-D-ribosyl)imidazole-4-carboxylic acid + L-Aspartic acid = ADP+Phosphate + SAICAR (experimental data; R04591)

Pathways:
Adenine phosphoribosyltransferase deficiency (APRT) (SMP00535); Adenosine Deaminase Deficiency (SMP00144); Adenylosuccinate Lyase Deficiency (SMP00167); AICA-Ribosiduria (SMP00168); Azathioprine Action Pathway (SMP00427); Gout or Kelley-Seegmiller Syndrome (SMP00365); IMP biosynthesis via de novo pathway; Lesch-Nyhan Syndrome (LNS) (SMP00364); Mercaptopurine Action Pathway (SMP00428); Mitochondrial DNA depletion syndrome (SMP00536); Molybdenum Cofactor Deficiency (SMP00203); Myoadenylate deaminase deficiency (SMP00537); Purine metabolism (map00230); Purine metabolism (map00230); Purine Nucleoside Phosphorylase Deficiency (SMP00210); Thioguanine Action Pathway (SMP00430); Xanthine Dehydrogenase Deficiency (Xanthinuria) (SMP00220); Xanthinuria type I (SMP00512); Xanthinuria type II (SMP00513)

Associated metabolites:
5-Aminoimidazole ribonucleotide; SAICAR; 5-Amino-1-(5-phospho-D-ribosyl)imidazole-4-carboxylic acid; L-Aspartic acid (PMID 17139284, 17016423); Adenosine triphosphate; ADP; Phosphate; Carbon dioxide

Gene Ontology:
Biological process: purine ribonucleoside monophosphate biosynthetic process; purine nucleobase biosynthetic process; 'de novo' IMP biosynthetic process
Cellular component: cytosol
Function: binding; catalytic activity; nucleoside binding; purine nucleoside binding; adenyl nucleotide binding; adenyl ribonucleotide binding; atp binding; lyase activity; carbon-carbon lyase activity; ligase activity; carboxy-lyase activity; ligase activity, forming carbon-nitrogen bonds; acid-amino acid ligase activity; phosphoribosylaminoimidazolesuccinocarboxamide synthase activity; phosphoribosylaminoimidazole carboxylase activity
Molecular function: ATP binding; 5-(carboxyamino)imidazole ribonucleotide mutase activity; phosphoribosylaminoimidazole carboxylase activity; phosphoribosylaminoimidazolesuccinocarboxamide synthase activity
Process: metabolic process; nitrogen compound metabolic process; cellular nitrogen compound metabolic process; nucleobase, nucleoside, nucleotide and nucleic acid metabolic process; nucleobase, nucleoside and nucleotide metabolic process; nucleoside phosphate metabolic process; nucleotide metabolic process; purine nucleotide metabolic process; purine nucleotide biosynthetic process; purine nucleoside monophosphate biosynthetic process; purine ribonucleoside monophosphate biosynthetic process; imp biosynthetic process; 'de novo' imp biosynthetic process

References:
PMID 15489334, PMID 19608861, PMID 18669648, PMID 19690332, PMID 18691976, PMID 19369195, PMID 17924679, PMID 19413330, PMID 16964243, PMID 2253271, PMID 17224163